# Buprofezin
KEGG compound C10912

## Properties
* Formula: C16H23N3OS
* Exact mass: 305.1562
* Mol weight: 305.44

## Classification
* Pesticides > Pesticides > Insect growth regulators > Chitin synthesis inhibitors

## Cross-references
* CAS: 69327-76-0
* PubChem: 13095
* NIKKAJI: J4.391E
